Organism: Rhodospirillales
Source: RegPrecise 3
Regulator type: Transcription factor
Regulation mode: activator
Genomes: Azospirillum sp. B510 (1 genes); Rhodospirillum rubrum ATCC 11170 (1 genes); Magnetospirillum magnetotacticum MS-1 (2 genes)
Most common sites: ATCCTCCAGTCGCTAGAGAAT, ATCCTCTAGTCGCTAGAGATT, AACCTCCAGTGACTGGAGATC

Regulated gene orthologs, most conserved first:
- cadA (Lead, cadmium, zinc and mercury transporting ATPase (EC 3.6.3.3)): 2 of 3 genomes (AZL_a07690, Rru_A1027)
- czcD (Co/Zn/Cd efflux protein): 1 of 3 genomes (Magn03007548)

Regulog: CadR-PbrR - Rhodospirillales
Biological process: Lead resistance; Cadmium resistance
Effector: Lead ion, (Pb2+); Cadmium, ion (Cd2+)
Regulator family: MerR
